Pathway figure: Micelles Based on Lysine, Histidine, or Arginine: Designing Structures for Enhanced Drug Delivery
Paper: Micelles Based on Lysine, Histidine, or Arginine: Designing Structures for Enhanced Drug Delivery. Li Xie, et al. Front Bioeng Biotechnol. 2021;9:744657. PMC8503256, F7
Candidate Homo sapiens genes, from OCR of the figure and alias matching: SLC9C1, MPO, NHS

Caption: Preparation of MPEG-b-PCL-b-PLL/cisPt (IV) micelles and the proposed pathway of action (). Abbreviation: PLys, poly(L-lysine); PLLA, poly(L-lactide); PIC, polyion complex.
